Plasmodium falciparum cytochrome b
Class: protein
Family: Mitochondrial function/Mitochondrial electron flow

Ligands:
1. Approved drug: atovaquone (pIC50 9.7; plasmodium falciparum w2; [3H]-hypoxanthine incorporation; PMID 22363211)
2. Approved drug: atovaquone (pIC50 9.5; plasmodium falciparum 7g8; [3H]-hypoxanthine incorporation; PMID 22363211)
3. Approved drug: atovaquone (pIC50 9.0; plasmodium falciparum k1; [3H]-hypoxanthine incorporation; PMID 22363211)
4. Approved drug: atovaquone (pIC50 9.3; plasmodium falciparum tm90c2a; [3H]-hypoxanthine incorporation; PMID 22363211)
5. Approved drug: atovaquone (pIC50 10.0; plasmodium falciparum d6; [3H]-hypoxanthine incorporation; PMID 22363211)
6. Approved drug: atovaquone (pIC50 9.2; plasmodium falciparum nf54; [3H]-hypoxanthine incorporation; PMID 22363211)
7. Approved drug: atovaquone (pIC50 8.9; plasmodium falciparum v1/s; [3H]-hypoxanthine incorporation; PMID 22363211)
8. compound 11c  [PMID: 30613327] (inhibitor, inhibition; pIC50 9.1; plasmodium falciparum; PMID 30613327)
9. ELQ-300 (pIC50 7.1; plasmodium falciparum nf54; High-content fluorescence-based image analysis of gametocyte viability throughout a period of 72 hours; PMID 23515079)
10. ELQ-300 (pEC50 9.0; plasmodium berghei; Luciferase bioluminescence assay to measure viability of exoerythrocytic forms; PMID 23515079)
11. ELQ-300 (pIC50 8.4; plasmodium falciparum tm91c235; [3H]-hypoxanthine incorporation; PMID 23515079)
12. ELQ-300 (pIC50 8.6; plasmodium falciparum dd2; SYBR green method, measured at 72h; PMID 23515079)
13. ELQ-300 (pIC50 7.0; plasmodium cynomolgi; High-content fluorescence imaging to quantify the number of developing hepatic schizonts in primary rhesus hepatocytes infected with sporozoites from the M strain of P. cynomolgi; PMID 23515079)
14. ELQ-300 (pIC50 8.7; plasmodium falciparum d6; SYBR green method, measured at 72h; PMID 23515079)
15. ELQ-300 (pIC50 8.7; plasmodium falciparum w2; SYBR green method, measured at 72h; PMID 23515079)
16. ELQ-300 (pIC50 8.8; plasmodium falciparum tm90c2b; SYBR green method, measured at 72h; PMID 23515079)
17. ELQ-300 (pIC50 8.6; plasmodium falciparum tm90c2b; [3H]-hypoxanthine incorporation; PMID 23515079)
18. ELQ-300 (pIC50 8.6; plasmodium falciparum w2; [3H]-hypoxanthine incorporation; PMID 23515079)
19. ELQ-300 (pIC50 8.5; plasmodium falciparum d6; [3H]-hypoxanthine incorporation; PMID 23515079)
20. ELQ-300 (plasmodium falciparum nf54; Giemsa-stained blood film counts: treated gametocytes did not develop past stage III, even at 0.1 μM, the lowest dose tested; PMID 23515079)
21. compound 11c  [PMID: 30613327] (pIC50 7.5; plasmodium falciparum 3d7; SYBR Green I method, measured at 48h; PMID 30613327)
22. compound 11c  [PMID: 30613327] (pIC50 6.3; plasmodium falciparum tm90c2b; SYBR Green I method, measured at 48h; PMID 30613327)
23. compound 11c  [PMID: 30613327] (pIC50 7.8; plasmodium falciparum w2; SYBR Green I method, measured at 48h; PMID 30613327)
24. compound 27 [PMID: 32945666] (pEC50 7.2; plasmodium falciparum 3d7; SYBR Green I assay; PMID 32945666)
25. compound 27 [PMID: 32945666] (pIC50 6.5; plasmodium berghei; Luciferase bioluminescence assay to measure viability of exoerythrocytic forms (EEF); PMID 32945666)